# 3-Isochromanone <=> Catechol
KEGG reaction R07803

## Equation
3-Isochromanone <=> Catechol

## Compounds
Catechol (C00090, C6H6O2)
3-Isochromanone (C07728, C9H8O2)

## Pathways
Polycyclic aromatic hydrocarbon degradation (map00624)
Microbial metabolism in diverse environments (map01120)

## Comment
unclear reaction
